(Gal)2 (GalNAc)1 (GlcNAc)1
KEGG glycan G06684

## Properties
  Mass: 748.7
  Composition: (Gal)2 (GalNAc)1 (GlcNAc)1

## Cross-references
  CCSD
  GlyTouCan: G00558IW
  JCGGDB: JCGG-STR012642
